Organism: Homo sapiens
Source: CollecTRI2
Regulator class: DNA-binding transcription factor
Content: signed links from curated resources and from text mining of abstracts (ExTRI2); counts in brackets are statements of an increase or a decrease

Activated targets (1):
- SLC2A4 (solute carrier family 2 member 4): ExTRI2; PMID 36129441

Regulator: ZNF117 (zinc finger protein 117)
